Reaction: (6R)-6-(L-erythro-1,2-Dihydroxypropyl)-5,6,7,8-tetrahydro-4a-hydroxypterin <-> H2O + (6R)-6-(L-erythro-1,2-Dihydroxypropyl)-7,8-dihydro-6H-pterin (SABIO-RK)